Ozone (part 22 of 46)
Homo sapiens, Comparative Toxicogenomics Database, MeSH D010126

- [Air Pollutants results in increased abundance of [Acrolein co-treated with methacrylaldehyde co-treated with alpha-pinene co-treated with Ozone]] which results in increased oxidation of MARK3 mRNA (PMID 32699268)
- [Volatile Organic Compounds co-treated with Ozone] results in increased oxidation of MARK3 mRNA (PMID 32699268)
- [Air Pollutants results in increased abundance of Ozone] which affects the expression of MARS mRNA (PMID 35430440)
- [Air Pollutants results in increased abundance of Ozone] which affects the expression of MAST3 mRNA (PMID 35430440)
- [Acrolein co-treated with methacrylaldehyde co-treated with alpha-pinene co-treated with Ozone] results in increased oxidation of MAT2B mRNA (PMID 32699268)
- [Air Pollutants results in increased abundance of [Acrolein co-treated with methacrylaldehyde co-treated with alpha-pinene co-treated with Ozone]] which results in increased oxidation of MAT2B mRNA (PMID 32699268)
- [Air Pollutants results in increased abundance of Ozone] which affects the expression of MAT2B mRNA (PMID 35430440)
- [Volatile Organic Compounds co-treated with Ozone] results in increased oxidation of MAT2B mRNA (PMID 32699268)
- [Acrolein co-treated with methacrylaldehyde co-treated with alpha-pinene co-treated with Ozone] results in increased oxidation of MATR3 mRNA (PMID 32699268)
- [Air Pollutants results in increased abundance of [Acrolein co-treated with methacrylaldehyde co-treated with alpha-pinene co-treated with Ozone]] which results in increased oxidation of MATR3 mRNA (PMID 32699268)
- [Volatile Organic Compounds co-treated with Ozone] results in increased oxidation of MATR3 mRNA (PMID 32699268)
- [Air Pollutants results in increased abundance of Ozone] which affects the expression of MAU2 mRNA (PMID 35430440)
- [Air Pollutants results in increased abundance of Ozone] which affects the expression of MAVS mRNA (PMID 35430440)
- [Air Pollutants results in increased abundance of Ozone] which affects the expression of MAZ mRNA (PMID 35430440)
- [Acrolein co-treated with methacrylaldehyde co-treated with alpha-pinene co-treated with Ozone] results in increased expression of and results in increased oxidation of MBD1 mRNA (PMID 32699268)
- [Air Pollutants results in increased abundance of [Acrolein co-treated with methacrylaldehyde co-treated with alpha-pinene co-treated with Ozone]] which results in increased expression of and results in increased oxidation of MBD1 mRNA (PMID 32699268)
- [Volatile Organic Compounds co-treated with Ozone] results in increased expression of and results in increased oxidation of MBD1 mRNA (PMID 32699268)
- [Acrolein co-treated with methacrylaldehyde co-treated with alpha-pinene co-treated with Ozone] results in increased expression of MBD2 mRNA (PMID 32699268)
- [Acrolein co-treated with methacrylaldehyde co-treated with Ozone] results in increased expression of MBD2 mRNA (PMID 32845096)
- [Air Pollutants results in increased abundance of [Acrolein co-treated with methacrylaldehyde co-treated with alpha-pinene co-treated with Ozone]] which results in increased expression of MBD2 mRNA (PMID 32699268)
- [Volatile Organic Compounds co-treated with Ozone] results in increased expression of MBD2 mRNA (PMID 32699268)
- [Air Pollutants results in increased abundance of Ozone] which affects the expression of MBD5 mRNA (PMID 35430440)
- [Air Pollutants results in increased abundance of Ozone] which affects the expression of MBD6 mRNA (PMID 35430440)
- [Acrolein co-treated with methacrylaldehyde co-treated with alpha-pinene co-treated with Ozone] results in decreased expression of and results in increased oxidation of MBNL1 mRNA (PMID 32699268)
- [Acrolein co-treated with methacrylaldehyde co-treated with Ozone] results in decreased expression of MBNL1 mRNA (PMID 32845096)
- [Air Pollutants results in increased abundance of [Acrolein co-treated with methacrylaldehyde co-treated with alpha-pinene co-treated with Ozone]] which results in decreased expression of and results in increased oxidation of MBNL1 mRNA (PMID 32699268)
- [Volatile Organic Compounds co-treated with Ozone] results in decreased expression of and results in increased oxidation of MBNL1 mRNA (PMID 32699268)
- [Air Pollutants results in increased abundance of Ozone] which affects the expression of MBOAT7 mRNA (PMID 35430440)
- [Acrolein co-treated with methacrylaldehyde co-treated with alpha-pinene co-treated with Ozone] results in increased oxidation of MBP mRNA (PMID 32699268)
- [Air Pollutants results in increased abundance of [Acrolein co-treated with methacrylaldehyde co-treated with alpha-pinene co-treated with Ozone]] which results in increased oxidation of MBP mRNA (PMID 32699268)
- [Volatile Organic Compounds co-treated with Ozone] results in increased oxidation of MBP mRNA (PMID 32699268)
- [Air Pollutants results in increased abundance of Ozone] which affects the expression of MBTPS1 mRNA (PMID 35430440)
- [Air Pollutants results in increased abundance of Ozone] which affects the methylation of MCCC1 gene (PMID 35835166)
- [Acrolein co-treated with methacrylaldehyde co-treated with alpha-pinene co-treated with Ozone] results in decreased expression of and results in increased oxidation of MCFD2 mRNA (PMID 32699268)
- [Air Pollutants results in increased abundance of [Acrolein co-treated with methacrylaldehyde co-treated with alpha-pinene co-treated with Ozone]] which results in decreased expression of and results in increased oxidation of MCFD2 mRNA (PMID 32699268)
- [Air Pollutants results in increased abundance of Ozone] which affects the expression of MCFD2 mRNA (PMID 35430440)
- [Volatile Organic Compounds co-treated with Ozone] results in decreased expression of and results in increased oxidation of MCFD2 mRNA (PMID 32699268)
- [Acrolein co-treated with methacrylaldehyde co-treated with alpha-pinene co-treated with Ozone] results in increased oxidation of MCM2 mRNA (PMID 32699268)
- [Air Pollutants results in increased abundance of [Acrolein co-treated with methacrylaldehyde co-treated with alpha-pinene co-treated with Ozone]] which results in increased oxidation of MCM2 mRNA (PMID 32699268)
- [Volatile Organic Compounds co-treated with Ozone] results in increased oxidation of MCM2 mRNA (PMID 32699268)
- [Acrolein co-treated with methacrylaldehyde co-treated with alpha-pinene co-treated with Ozone] results in increased oxidation of MCM5 mRNA (PMID 32699268)
- [Air Pollutants results in increased abundance of [Acrolein co-treated with methacrylaldehyde co-treated with alpha-pinene co-treated with Ozone]] which results in increased oxidation of MCM5 mRNA (PMID 32699268)
- [Air Pollutants results in increased abundance of Ozone] which affects the expression of MCM5 mRNA (PMID 35430440)
- [Volatile Organic Compounds co-treated with Ozone] results in increased oxidation of MCM5 mRNA (PMID 32699268)
- [Acrolein co-treated with methacrylaldehyde co-treated with alpha-pinene co-treated with Ozone] results in increased oxidation of MCM6 mRNA (PMID 32699268)
- [Air Pollutants results in increased abundance of [Acrolein co-treated with methacrylaldehyde co-treated with alpha-pinene co-treated with Ozone]] which results in increased oxidation of MCM6 mRNA (PMID 32699268)
- [Volatile Organic Compounds co-treated with Ozone] results in increased oxidation of MCM6 mRNA (PMID 32699268)
- [Air Pollutants results in increased abundance of Ozone] which affects the expression of MCM8 mRNA (PMID 35430440)
- [Air Pollutants results in increased abundance of Ozone] which affects the expression of MCOLN1 mRNA (PMID 35430440)
- [Air Pollutants results in increased abundance of Ozone] which affects the expression of MCTP1 mRNA (PMID 35430440)
- [Air Pollutants results in increased abundance of Ozone] which affects the expression of MCTP2 mRNA (PMID 35430440)
- [Air Pollutants results in increased abundance of Ozone] which affects the expression of MCTS1 mRNA (PMID 35430440)
- [Acrolein co-treated with methacrylaldehyde co-treated with alpha-pinene co-treated with Ozone] results in increased oxidation of MCU mRNA (PMID 32699268)
- [Air Pollutants results in increased abundance of [Acrolein co-treated with methacrylaldehyde co-treated with alpha-pinene co-treated with Ozone]] which results in increased oxidation of MCU mRNA (PMID 32699268)
- [Volatile Organic Compounds co-treated with Ozone] results in increased oxidation of MCU mRNA (PMID 32699268)
- [Air Pollutants results in increased abundance of Ozone] which affects the expression of MDH1 mRNA (PMID 35430440)
- [Acrolein co-treated with methacrylaldehyde co-treated with alpha-pinene co-treated with Ozone] affects the expression of MDM4 mRNA (PMID 32699268)
- [Acrolein co-treated with methacrylaldehyde co-treated with Ozone] results in increased expression of MDM4 mRNA (PMID 32845096)
- [Air Pollutants results in increased abundance of [Acrolein co-treated with methacrylaldehyde co-treated with alpha-pinene co-treated with Ozone]] which affects the expression of MDM4 mRNA (PMID 32699268)
- [Volatile Organic Compounds co-treated with Ozone] affects the expression of MDM4 mRNA (PMID 32699268)
- [Acrolein co-treated with methacrylaldehyde co-treated with alpha-pinene co-treated with Ozone] results in decreased expression of and results in increased oxidation of MDN1 mRNA (PMID 32699268)
- [Air Pollutants results in increased abundance of [Acrolein co-treated with methacrylaldehyde co-treated with alpha-pinene co-treated with Ozone]] which results in decreased expression of and results in increased oxidation of MDN1 mRNA (PMID 32699268)
- [Volatile Organic Compounds co-treated with Ozone] results in decreased expression of and results in increased oxidation of MDN1 mRNA (PMID 32699268)
- [Acrolein co-treated with methacrylaldehyde co-treated with alpha-pinene co-treated with Ozone] results in increased expression of ME2 mRNA (PMID 32699268)
- [Air Pollutants results in increased abundance of [Acrolein co-treated with methacrylaldehyde co-treated with alpha-pinene co-treated with Ozone]] which results in increased expression of ME2 mRNA (PMID 32699268)
- [Volatile Organic Compounds co-treated with Ozone] results in increased expression of ME2 mRNA (PMID 32699268)
- [Acrolein co-treated with methacrylaldehyde co-treated with alpha-pinene co-treated with Ozone] results in increased oxidation of MEA1 mRNA (PMID 32699268)
- [Air Pollutants results in increased abundance of [Acrolein co-treated with methacrylaldehyde co-treated with alpha-pinene co-treated with Ozone]] which results in increased oxidation of MEA1 mRNA (PMID 32699268)
- [Volatile Organic Compounds co-treated with Ozone] results in increased oxidation of MEA1 mRNA (PMID 32699268)
- [Acrolein co-treated with methacrylaldehyde co-treated with alpha-pinene co-treated with Ozone] results in decreased expression of and results in increased oxidation of MECP2 mRNA (PMID 32699268)
- [Air Pollutants results in increased abundance of [Acrolein co-treated with methacrylaldehyde co-treated with alpha-pinene co-treated with Ozone]] which results in decreased expression of and results in increased oxidation of MECP2 mRNA (PMID 32699268)
- [Air Pollutants results in increased abundance of Ozone] which affects the expression of MECP2 mRNA (PMID 35430440)
- [Volatile Organic Compounds co-treated with Ozone] results in decreased expression of and results in increased oxidation of MECP2 mRNA (PMID 32699268)
- [Acrolein co-treated with methacrylaldehyde co-treated with alpha-pinene co-treated with Ozone] results in increased expression of MECR mRNA (PMID 32699268)
- [Air Pollutants results in increased abundance of [Acrolein co-treated with methacrylaldehyde co-treated with alpha-pinene co-treated with Ozone]] which results in increased expression of MECR mRNA (PMID 32699268)
- [Air Pollutants results in increased abundance of Ozone] which affects the expression of MECR mRNA (PMID 35430440)
- [Volatile Organic Compounds co-treated with Ozone] results in increased expression of MECR mRNA (PMID 32699268)
- [Air Pollutants results in increased abundance of Ozone] which affects the expression of MED1 mRNA (PMID 35430440)
- [Air Pollutants results in increased abundance of Ozone] which affects the expression of MED12 mRNA (PMID 35430440)
- [Air Pollutants results in increased abundance of Ozone] which affects the expression of MED16 mRNA (PMID 35430440)
- [Acrolein co-treated with methacrylaldehyde co-treated with alpha-pinene co-treated with Ozone] results in increased oxidation of MED22 mRNA (PMID 32699268)
- [Air Pollutants results in increased abundance of [Acrolein co-treated with methacrylaldehyde co-treated with alpha-pinene co-treated with Ozone]] which results in increased oxidation of MED22 mRNA (PMID 32699268)
- [Volatile Organic Compounds co-treated with Ozone] results in increased oxidation of MED22 mRNA (PMID 32699268)
- [Acrolein co-treated with methacrylaldehyde co-treated with alpha-pinene co-treated with Ozone] results in increased expression of MED23 mRNA (PMID 32699268)
- [Air Pollutants results in increased abundance of [Acrolein co-treated with methacrylaldehyde co-treated with alpha-pinene co-treated with Ozone]] which results in increased expression of MED23 mRNA (PMID 32699268)
- [Volatile Organic Compounds co-treated with Ozone] results in increased expression of MED23 mRNA (PMID 32699268)
- [Air Pollutants results in increased abundance of Ozone] which affects the expression of MED25 mRNA (PMID 35430440)
- [Acrolein co-treated with methacrylaldehyde co-treated with alpha-pinene co-treated with Ozone] results in increased oxidation of MED29 mRNA (PMID 32699268)
- [Air Pollutants results in increased abundance of [Acrolein co-treated with methacrylaldehyde co-treated with alpha-pinene co-treated with Ozone]] which results in increased oxidation of MED29 mRNA (PMID 32699268)
- [Volatile Organic Compounds co-treated with Ozone] results in increased oxidation of MED29 mRNA (PMID 32699268)
- [Air Pollutants results in increased abundance of Ozone] which affects the expression of MED31 mRNA (PMID 35430440)
- [Air Pollutants results in increased abundance of Ozone] which affects the expression of MED7 mRNA (PMID 35430440)
- [Acrolein co-treated with methacrylaldehyde co-treated with alpha-pinene co-treated with Ozone] results in decreased expression of MEF2A mRNA (PMID 32699268)
- [Acrolein co-treated with methacrylaldehyde co-treated with Ozone] results in decreased expression of MEF2A mRNA (PMID 32845096)
- [Air Pollutants results in increased abundance of [Acrolein co-treated with methacrylaldehyde co-treated with alpha-pinene co-treated with Ozone]] which results in decreased expression of MEF2A mRNA (PMID 32699268)
- [Volatile Organic Compounds co-treated with Ozone] results in decreased expression of MEF2A mRNA (PMID 32699268)
- [Air Pollutants results in increased abundance of Ozone] which affects the expression of MEF2B mRNA (PMID 35430440)
- [Air Pollutants results in increased abundance of Ozone] which results in increased expression of MEF2C mRNA (PMID 26035830)
- [Air Pollutants results in increased abundance of Ozone] which affects the expression of MEFV mRNA (PMID 35430440)
- [Air Pollutants results in increased abundance of Ozone] which affects the expression of MEGF6 mRNA (PMID 35430440)
- [Acrolein co-treated with methacrylaldehyde co-treated with alpha-pinene co-treated with Ozone] results in increased oxidation of MEGF8 mRNA (PMID 32699268)
- [Air Pollutants results in increased abundance of [Acrolein co-treated with methacrylaldehyde co-treated with alpha-pinene co-treated with Ozone]] which results in increased oxidation of MEGF8 mRNA (PMID 32699268)
- [Volatile Organic Compounds co-treated with Ozone] results in increased oxidation of MEGF8 mRNA (PMID 32699268)
- [Air Pollutants results in increased abundance of Ozone] which affects the expression of MEMO1 mRNA (PMID 35430440)
- [Air Pollutants results in increased abundance of Ozone] which affects the expression of MEPCE mRNA (PMID 35430440)
- [Air Pollutants results in increased abundance of Ozone] which results in increased expression of MERTK mRNA (PMID 26035830)
- [Acrolein co-treated with methacrylaldehyde co-treated with alpha-pinene co-treated with Ozone] results in increased oxidation of MEST mRNA (PMID 32699268)
- [Air Pollutants results in increased abundance of [Acrolein co-treated with methacrylaldehyde co-treated with alpha-pinene co-treated with Ozone]] which results in increased oxidation of MEST mRNA (PMID 32699268)
- [Volatile Organic Compounds co-treated with Ozone] results in increased oxidation of MEST mRNA (PMID 32699268)
- [Air Pollutants results in increased abundance of Ozone] which affects the expression of METRNL mRNA (PMID 35430440)
- [Air Pollutants results in increased abundance of Ozone] which affects the expression of METTL16 mRNA (PMID 35430440)
- [Acrolein co-treated with methacrylaldehyde co-treated with alpha-pinene co-treated with Ozone] results in increased oxidation of METTL17 mRNA (PMID 32699268)
- [Air Pollutants results in increased abundance of [Acrolein co-treated with methacrylaldehyde co-treated with alpha-pinene co-treated with Ozone]] which results in increased oxidation of METTL17 mRNA (PMID 32699268)
- [Volatile Organic Compounds co-treated with Ozone] results in increased oxidation of METTL17 mRNA (PMID 32699268)
- [Acrolein co-treated with methacrylaldehyde co-treated with alpha-pinene co-treated with Ozone] results in decreased expression of METTL18 mRNA (PMID 32699268)
- [Air Pollutants results in increased abundance of [Acrolein co-treated with methacrylaldehyde co-treated with alpha-pinene co-treated with Ozone]] which results in decreased expression of METTL18 mRNA (PMID 32699268)
- [Air Pollutants results in increased abundance of Ozone] which affects the expression of METTL18 mRNA (PMID 35430440)
- [Volatile Organic Compounds co-treated with Ozone] results in decreased expression of METTL18 mRNA (PMID 32699268)
- [Air Pollutants results in increased abundance of Ozone] which affects the expression of METTL2B mRNA (PMID 35430440)
- [Air Pollutants results in increased abundance of Ozone] which affects the expression of METTL5 mRNA (PMID 35430440)
- [Acrolein co-treated with methacrylaldehyde co-treated with alpha-pinene co-treated with Ozone] results in increased expression of METTL8 mRNA (PMID 32699268)
- [Air Pollutants results in increased abundance of [Acrolein co-treated with methacrylaldehyde co-treated with alpha-pinene co-treated with Ozone]] which results in increased expression of METTL8 mRNA (PMID 32699268)
- [Volatile Organic Compounds co-treated with Ozone] results in increased expression of METTL8 mRNA (PMID 32699268)
- [Acrolein co-treated with methacrylaldehyde co-treated with alpha-pinene co-treated with Ozone] results in increased oxidation of MFN1 mRNA (PMID 32699268)
- [Air Pollutants results in increased abundance of [Acrolein co-treated with methacrylaldehyde co-treated with alpha-pinene co-treated with Ozone]] which results in increased oxidation of MFN1 mRNA (PMID 32699268)
- [Volatile Organic Compounds co-treated with Ozone] results in increased oxidation of MFN1 mRNA (PMID 32699268)
- [Acrolein co-treated with methacrylaldehyde co-treated with alpha-pinene co-treated with Ozone] results in increased expression of MFSD8 mRNA (PMID 32699268)
- [Air Pollutants results in increased abundance of [Acrolein co-treated with methacrylaldehyde co-treated with alpha-pinene co-treated with Ozone]] which results in increased expression of MFSD8 mRNA (PMID 32699268)
- [Volatile Organic Compounds co-treated with Ozone] results in increased expression of MFSD8 mRNA (PMID 32699268)
- [Air Pollutants results in increased abundance of Ozone] which results in increased expression of MGAM mRNA (PMID 26035830)
- [Acrolein co-treated with methacrylaldehyde co-treated with alpha-pinene co-treated with Ozone] results in increased oxidation of MGAT1 mRNA (PMID 32699268)
- [Acrolein co-treated with methacrylaldehyde co-treated with Ozone] results in increased oxidation of MGAT1 mRNA (PMID 32845096)
- [Air Pollutants results in increased abundance of [Acrolein co-treated with methacrylaldehyde co-treated with alpha-pinene co-treated with Ozone]] which results in increased oxidation of MGAT1 mRNA (PMID 32699268)
- [Volatile Organic Compounds co-treated with Ozone] results in increased oxidation of MGAT1 mRNA (PMID 32699268)
- [Air Pollutants results in increased abundance of Ozone] which affects the expression of MGAT4A mRNA (PMID 35430440)
- [Air Pollutants results in increased abundance of Ozone] which affects the expression of MGRN1 mRNA (PMID 35430440)
- [Acrolein co-treated with methacrylaldehyde co-treated with alpha-pinene co-treated with Ozone] results in decreased expression of MIA3 mRNA (PMID 32699268)
- [Air Pollutants results in increased abundance of [Acrolein co-treated with methacrylaldehyde co-treated with alpha-pinene co-treated with Ozone]] which results in decreased expression of MIA3 mRNA (PMID 32699268)
- [Volatile Organic Compounds co-treated with Ozone] results in decreased expression of MIA3 mRNA (PMID 32699268)
- [Acrolein co-treated with methacrylaldehyde co-treated with alpha-pinene co-treated with Ozone] results in increased expression of and results in increased oxidation of MIB2 mRNA (PMID 32699268)
- [Acrolein co-treated with methacrylaldehyde co-treated with Ozone] results in increased expression of MIB2 mRNA (PMID 32845096)
- [Air Pollutants results in increased abundance of [Acrolein co-treated with methacrylaldehyde co-treated with alpha-pinene co-treated with Ozone]] which results in increased expression of and results in increased oxidation of MIB2 mRNA (PMID 32699268)
- [Air Pollutants results in increased abundance of Ozone] which affects the expression of MIB2 mRNA (PMID 35430440)
- [Volatile Organic Compounds co-treated with Ozone] results in increased expression of and results in increased oxidation of MIB2 mRNA (PMID 32699268)
- [Air Pollutants results in increased abundance of Ozone] which affects the expression of MICAL1 mRNA (PMID 35430440)
- [Acrolein co-treated with methacrylaldehyde co-treated with alpha-pinene co-treated with Ozone] results in increased oxidation of MICU1 mRNA (PMID 32699268)
- [Air Pollutants results in increased abundance of [Acrolein co-treated with methacrylaldehyde co-treated with alpha-pinene co-treated with Ozone]] which results in increased oxidation of MICU1 mRNA (PMID 32699268)
- [Volatile Organic Compounds co-treated with Ozone] results in increased oxidation of MICU1 mRNA (PMID 32699268)
- [[Ozone results in increased oxidation of dimethylselenide] which results in increased expression of MID1IP1-AS1 mRNA] which results in increased expression of MID1IP1 mRNA (PMID 33656867)
- [Ozone results in increased oxidation of dimethylselenide] which results in increased expression of MID1IP1-AS1 mRNA (PMID 33656867)
- [Air Pollutants results in increased abundance of Ozone] which affects the expression of MIDN mRNA (PMID 35430440)
- [Acrolein co-treated with methacrylaldehyde co-treated with alpha-pinene co-treated with Ozone] results in increased oxidation of MIEF1 mRNA (PMID 32699268)
- [Air Pollutants results in increased abundance of [Acrolein co-treated with methacrylaldehyde co-treated with alpha-pinene co-treated with Ozone]] which results in increased oxidation of MIEF1 mRNA (PMID 32699268)
- [Volatile Organic Compounds co-treated with Ozone] results in increased oxidation of MIEF1 mRNA (PMID 32699268)
- [Acrolein co-treated with methacrylaldehyde co-treated with alpha-pinene co-treated with Ozone] affects the expression of MIER3 mRNA (PMID 32699268)
- [Air Pollutants results in increased abundance of [Acrolein co-treated with methacrylaldehyde co-treated with alpha-pinene co-treated with Ozone]] which affects the expression of MIER3 mRNA (PMID 32699268)
- [Volatile Organic Compounds co-treated with Ozone] affects the expression of MIER3 mRNA (PMID 32699268)
- [Acrolein co-treated with methacrylaldehyde co-treated with alpha-pinene co-treated with Ozone] results in increased expression of MIF4GD mRNA (PMID 32699268)
- [Air Pollutants results in increased abundance of [Acrolein co-treated with methacrylaldehyde co-treated with alpha-pinene co-treated with Ozone]] which results in increased expression of MIF4GD mRNA (PMID 32699268)
- [Volatile Organic Compounds co-treated with Ozone] results in increased expression of MIF4GD mRNA (PMID 32699268)
- [Acrolein co-treated with methacrylaldehyde co-treated with alpha-pinene co-treated with Ozone] results in decreased expression of MIGA1 mRNA (PMID 32699268)
- [Air Pollutants results in increased abundance of [Acrolein co-treated with methacrylaldehyde co-treated with alpha-pinene co-treated with Ozone]] which results in decreased expression of MIGA1 mRNA (PMID 32699268)
- [Volatile Organic Compounds co-treated with Ozone] results in decreased expression of MIGA1 mRNA (PMID 32699268)
- [Acrolein co-treated with methacrylaldehyde co-treated with alpha-pinene co-treated with Ozone] results in increased oxidation of MIIP mRNA (PMID 32699268)
- [Air Pollutants results in increased abundance of [Acrolein co-treated with methacrylaldehyde co-treated with alpha-pinene co-treated with Ozone]] which results in increased oxidation of MIIP mRNA (PMID 32699268)
- [Air Pollutants results in increased abundance of Ozone] which affects the expression of MIIP mRNA (PMID 35430440)
- [Volatile Organic Compounds co-treated with Ozone] results in increased oxidation of MIIP mRNA (PMID 32699268)
- [Acrolein co-treated with methacrylaldehyde co-treated with alpha-pinene co-treated with Ozone] results in decreased expression of MIR100HG mRNA (PMID 32699268)
- [Air Pollutants results in increased abundance of [Acrolein co-treated with methacrylaldehyde co-treated with alpha-pinene co-treated with Ozone]] which results in decreased expression of MIR100HG mRNA (PMID 32699268)
- [Volatile Organic Compounds co-treated with Ozone] results in decreased expression of MIR100HG mRNA (PMID 32699268)
- [Air Pollutants results in increased abundance of Ozone] which affects the secretion of MIR1228 (PMID 36640488)
- [Air Pollutants results in increased abundance of Ozone] which affects the secretion of MIR1323 (PMID 36640488)
- [Acrolein co-treated with methacrylaldehyde co-treated with alpha-pinene co-treated with Ozone] results in decreased expression of MIR17HG mRNA (PMID 32699268)
- [Air Pollutants results in increased abundance of [Acrolein co-treated with methacrylaldehyde co-treated with alpha-pinene co-treated with Ozone]] which results in decreased expression of MIR17HG mRNA (PMID 32699268)
- [Volatile Organic Compounds co-treated with Ozone] results in decreased expression of MIR17HG mRNA (PMID 32699268)
- [Acrolein co-treated with methacrylaldehyde co-treated with alpha-pinene co-treated with Ozone] results in increased expression of MIR205HG mRNA (PMID 32699268)
- [Air Pollutants results in increased abundance of [Acrolein co-treated with methacrylaldehyde co-treated with alpha-pinene co-treated with Ozone]] which results in increased expression of MIR205HG mRNA (PMID 32699268)
- [Volatile Organic Compounds co-treated with Ozone] results in increased expression of MIR205HG mRNA (PMID 32699268)
- [Air Pollutants results in increased abundance of Ozone] which affects the secretion of MIR2115 (PMID 36640488)
- [Acrolein co-treated with methacrylaldehyde co-treated with alpha-pinene co-treated with Ozone] results in decreased expression of MIR22HG mRNA (PMID 32699268)
- [Air Pollutants results in increased abundance of [Acrolein co-treated with methacrylaldehyde co-treated with alpha-pinene co-treated with Ozone]] which results in decreased expression of MIR22HG mRNA (PMID 32699268)
- [Volatile Organic Compounds co-treated with Ozone] results in decreased expression of MIR22HG mRNA (PMID 32699268)
- [Air Pollutants results in increased abundance of Ozone] which affects the secretion of MIR3127 (PMID 36640488)
- [Acrolein co-treated with methacrylaldehyde co-treated with alpha-pinene co-treated with Ozone] results in increased expression of MIRLET7A1HG mRNA (PMID 32699268)
- [Air Pollutants results in increased abundance of [Acrolein co-treated with methacrylaldehyde co-treated with alpha-pinene co-treated with Ozone]] which results in increased expression of MIRLET7A1HG mRNA (PMID 32699268)
- [Volatile Organic Compounds co-treated with Ozone] results in increased expression of MIRLET7A1HG mRNA (PMID 32699268)
- [Air Pollutants results in increased abundance of Ozone] which affects the expression of MIS18A mRNA (PMID 35430440)
- [Acrolein co-treated with methacrylaldehyde co-treated with alpha-pinene co-treated with Ozone] affects the expression of MITF mRNA (PMID 32699268)
- [Air Pollutants results in increased abundance of [Acrolein co-treated with methacrylaldehyde co-treated with alpha-pinene co-treated with Ozone]] which affects the expression of MITF mRNA (PMID 32699268)
- [Volatile Organic Compounds co-treated with Ozone] affects the expression of MITF mRNA (PMID 32699268)
- [Acrolein co-treated with methacrylaldehyde co-treated with alpha-pinene co-treated with Ozone] results in increased oxidation of MKI67 mRNA (PMID 32699268)
- [Air Pollutants results in increased abundance of [Acrolein co-treated with methacrylaldehyde co-treated with alpha-pinene co-treated with Ozone]] which results in increased oxidation of MKI67 mRNA (PMID 32699268)
- [Volatile Organic Compounds co-treated with Ozone] results in increased oxidation of MKI67 mRNA (PMID 32699268)
- [Acrolein co-treated with methacrylaldehyde co-treated with alpha-pinene co-treated with Ozone] results in decreased expression of MKLN1 mRNA (PMID 32699268)
